SCN5A: pathway-derived functional interactions
Reactome functional interaction network. Organism: Homo sapiens.

SCN5A is acted on by [activation] FGF11, FGF12, FGF13, FGF14, RANGRF.
SCN5A is functionally linked, without direction, to [same complex, shared input] ANK1, ANK2, NFASC, NRCAM, SPTA1, SPTAN1, SPTB, SPTBN1, SPTBN2, SPTBN4, SPTBN5.
SCN5A is functionally linked, without direction, to [same complex] SCN1B.
SCN5A is functionally linked, without direction, to [same reaction] CALM3.
SCN5A is inhibited by (-) [inhibition] CAMK2A, CAMK2B, CAMK2D, CAMK2G.